Organism: Syntrophus aciditrophicus (strain SB)

Sub-pathway: L-histidine from 5-phospho-alpha-D-ribose 1-diphosphate
Step 3 of 9: Phosphoribosyl-AMP cyclohydrolase, gene hisI (SYNAS_21890), UniProt Q2LVG1, EC 3.5.4.19
  1-(5-phospho-beta-D-ribosyl)-5'-AMP + H2O = 1-(5-phospho-beta-D-ribosyl)-5-[(5-phospho-beta-D-ribosylamino)methylideneamino]imidazole-4-carboxamide [RHEA:20049]
  Cofactors: Mg(2+), Zn(2+)
  Location: Cytoplasm
  Function: Catalyzes the hydrolysis of the adenine ring of phosphoribosyl-AMP.
  Evidence for the pathway: by sequence model
Step 4 of 9: 1-(5-phosphoribosyl)-5-[(5-phosphoribosylamino)methylideneamino] imidazole-4-carboxamide isomerase, gene hisA (SYNAS_21830), UniProt Q2LVE9, EC 5.3.1.16
  1-(5-phospho-beta-D-ribosyl)-5-[(5-phospho-beta-D-ribosylamino)methylideneamino]imidazole-4-carboxamide = 5-[(5-phospho-1-deoxy-D-ribulos-1-ylimino)methylamino]-1-(5-phospho-beta-D-ribosyl)imidazole-4-carboxamide [RHEA:15469]
  Location: Cytoplasm
  Evidence for the pathway: by sequence model
Step 6 of 9: Imidazoleglycerol-phosphate dehydratase, gene hisB (SYNAS_21850), UniProt Q2LVF5, EC 4.2.1.19
  D-erythro-1-(imidazol-4-yl)glycerol 3-phosphate = 3-(imidazol-4-yl)-2-oxopropyl phosphate + H2O [RHEA:11040]
  Location: Cytoplasm
  Evidence for the pathway: by sequence model
Step 7 of 9: Histidinol-phosphate aminotransferase, gene hisC (SYNAS_12690), UniProt Q2LST8, EC 2.6.1.9
  L-histidinol phosphate + 2-oxoglutarate = 3-(imidazol-4-yl)-2-oxopropyl phosphate + L-glutamate [RHEA:23744]
  Cofactors: pyridoxal 5'-phosphate
  Evidence for the pathway: by sequence model

Pathway: L-histidine biosynthesis (amino-acid biosynthesis) in Syntrophus aciditrophicus (strain SB).
